WIPF1
Organism: Homo sapiens
Identifier: O43516
Protein name: WAS/WASL-interacting protein family member 1

Regulation collected from pathway and interaction resources:
- PRKCQ (Protein kinase C theta type) inhibits (majority of sources) or activates WIPF1 [HPRD, PhosphoNetworks, PhosphoPoint, PhosphoSite, REACH, SIGNOR, SPIKE, Wang, iPTMnet, phosphoELM; PMID 12504004, 16460447, 17711847, 24962707, 25413351]
- HCK (Tyrosine-protein kinase HCK) acts on WIPF1 [HPRD, PhosphoPoint, SPIKE; PMID 12029088, 16189514]
- AKT2 (RAC-beta serine/threonine-protein kinase) acts on WIPF1 [PhosphoSite; PMID 28166194]
- BTK (Tyrosine-protein kinase BTK) activates WIPF1 [SIGNOR, Sparser; PMID 25413351]
- FKBP15 (FK506-binding protein 15) activates WIPF1 [SIGNOR; PMID 19121306]
- MYC (Myc proto-oncogene protein) inhibits WIPF1 [SPIKE; PMID 17093053]
- ZAP70 (Tyrosine-protein kinase ZAP-70) acts on WIPF1 [HPRD, NetPath, PhosphoPoint, SPIKE, Wang; PMID 12504004]
- AR (Androgen receptor) regulates transcription of WIPF1 [HTRIdb; PMID 20610535]
- FOXP3 (Forkhead box protein P3) regulates transcription of WIPF1 [HTRIdb; PMID 20554955]
- TP63 (Tumor protein 63) induces transcription of WIPF1 [HTRI, HTRIdb, DoRothEA confidence D; PMID 17521434]
- hsa-miR-15a-5p targets the mRNA of WIPF1 [miRecords; PMID 18362358]
- hsa-miR-16 targets the mRNA of WIPF1 [miRecords; PMID 18362358]
- Phosphorylation at Ser154 by AKT2 [PhosphoSite]
- Phosphorylation at Thr398 by AKT2 [PhosphoSite]
- Phosphorylation at Tyr468 by BTK [SIGNOR, Sparser; PMID 25413351]
- Phosphorylation at Ser488 by PRKCQ [HPRD, KEA, PhosphoNetworks, PhosphoSite, REACH, SIGNOR, phosphoELM; PMID 12504004, 25413351]
- Binding partners, no direction known: ABI2 [HuRI, IntAct; PMID 25416956, 29892012]; ACTC1 [HPRD, SPIKE; PMID 12029088, 16189514]; CRKL [HPRD, NetPath, SPIKE, Wang; PMID 12504004]; CTTN [HPRD, Lit-BM-17, SPIKE; PMID 12620186, 17145710]; FYN [DOMINO, SPIKE; PMID 17474147]; GRB2 [HINT, IntAct, Lit-BM-17, SPIKE; PMID 21706016, 33961781, 20936779, 21988832]; NCK1 [DIP, HINT, HPRD, IntAct, Lit-BM-17, SPIKE; PMID 10878810, 12620186, 33961781, 9694849, 26496610, 16189514]; NCK2 [HINT, HuRI; PMID 33961781]; WAS [HINT, HPRD, HuRI, IntAct, Lit-BM-17, NetPath, SPIKE, Wang; PMID 10202051, 12591280, 16055720, 16488394, 17213309, 19805221, 19817875, 9405671, 9694849, 21988832, 25416956, 12504004, 19643989, 16189514]; WBP4 [DOMINO, SPIKE; PMID 16055720]

Intercellular roles and location: intracellular
NetPath pathways: Kit Receptor; T Cell Receptor (TCR); Thymic stromal lymphopoietin (TSLP)